CEP55: innate immunity interactions
Curated in InnateDB. Organism: Homo sapiens.

ANXA11 interacts with CEP55 (physical association). two hybrid, PMID 25416956